Ethe1 (MGI:MGI:1913321)
Organism: Mus musculus
Type: Gene Ontology causal activity model

Other statements:
- Ethe1 (located in mitochondrion (part of brain)) [high throughput direct assay: PMID 14651853]
- Ethe1 (located in mitochondrion (part of heart)) [high throughput direct assay: PMID 14651853]
- Ethe1 (located in mitochondrion (part of liver)) [high throughput direct assay: PMID 14651853]
- Ethe1 (located in mitochondrion (part of metanephros)) [high throughput direct assay: PMID 14651853]
- Ethe1 (located in mitochondrion) [high throughput direct assay: PMID 18614015]